Oligosaccharides
organism not stated, Comparative Toxicogenomics Database, MeSH D009844

Oligosaccharides analog binds to protein:
- FGF7 (PMID 16315317)

Interactions in context:
- Oligosaccharides binds to and results in decreased degradation of FGF1 protein (PMID 9174673)
- Oligosaccharides promotes the reaction [FGF1 protein binds to and results in increased activity of FGFR1 protein] (PMID 11714710)
- Oligosaccharides promotes the reaction [FGF1 protein binds to FGFR1 protein alternative form] (PMID 9174673)
- Oligosaccharides promotes the reaction [FGF1 protein binds to FGFR4 protein] (PMID 11714710, 9174673)
- Oligosaccharides promotes the reaction [FGF1 protein results in increased activity of FGFR2 protein alternative form] (PMID 11714710)
- Oligosaccharides binds to and results in decreased degradation of FGF2 protein (PMID 9174673)
- Oligosaccharides promotes the reaction [FGF7 protein binds to and results in increased activity of FGFR2 protein alternative form] (PMID 11714710)
